Organism: Homo sapiens
Source: DisGeNet, disease

Members (6):
MAOA, MAP2K1, RGS4, SLC6A2, SLC6A4, VEGFA

Category: Depressive Disorder, Treatment-Resistant